Glucose (part 1 of 16)
Mus musculus, Comparative Toxicogenomics Database, MeSH D005947

Glucose results in increased expression of mRNA:
- Abcg4, Ache, Acp5, Acrbp, Acsbg3, Acvr2b, Adamts3, Adamtsl2, Adgrg5, Afg2b, Ager, Ak7, Akp-ps1, Alox12b, Aloxe3, Ankrd53, Anp32e, Aoc2, Apba1, Apobec2, Apold1, Arl5c, Arl9, Dcph1, Asic3, Atp7b, B3gnt6, Baat, Bcan, Bspry, Btn1a1, Ca14, Card14, Ccdc146, Ccdc169, Ccdc73, Cd164l2, Cdc7, Cdkl5, Celsr2, Chn1, Cidea, Ckm, Clcnkb, Cldn4, Clec7a, Cnga3, Cnga4, Col11a2, Col20a1, Coq8a, Cpeb2, Cpne7, Cpne9, Crabp2, Creb3l3, Csn3, Cuzd1, Cyfip2, Cyp27b1, Dach1, Dact1, Ddx4, Dhtkd1, Dmxl2, Dnaaf3, Dnd1, Dok3, Dpysl5, Dzank1, Ecm2, Efcab8, Efna3, Enkur, Enpp1, Epcam, Epha1, Erich5, Fam151b, Fam184b, Fam217a, Fam227a, Fam24a, Fbxo43, Fn3k, Foxp3, Frat2, Fzd5, Gad2, Gapdhs, Gch1, Gckr, Glp1r, Gng3, Gng4, Gnrh1, Greb1, Grhl2, Grin3a, Gucy2g, H2bc23, H2-T13, H3c2, Hepacam, Hjurp, Hrk, Idi2, Ikzf4, Il10, Itgb1bp2, Itgb4, Itpka, Jph1, Kbtbd12, Kcnh4, Kcnj10, Kcnq4, Kif9, Kit, Klf2, Klra6, Krt20, Lag3, Lcat, Lhx9, Lims2, Lipg, Lmod1, Lockd, Lrp8, Lrp8os2, Lrrc34, Lrrc69, Lsm11, Mast1, Matk, Mef2b, Mfrp, Slc68a2, Mkrn2os, Mmp17, Mmp21, Mrap, Mroh2a, Msantd1, Msi1, Mslnl, Mss51, Mxd1, Myo1a (PMID 39922521)
- Myoc, Mzb1, Naip1, Nat8l, Neurog2, Ngb, Nkpd1, Nlgn3, Noxred1, Npc1l1, Nrip3, Nup210l, Nwd1, Nxph3, Or2r2, Or7d12-ps1, Or8b53, Ovgp1, Pagr1a, Paqr9, Parvg, Pbx4, Pcf11, Pgam2, Phf21b, Pik3r5, Pla2g2d, Pla2g4b, Plekha7, Plekhg4, Plk-ps1, Polh, Poln, Ppp1r13l, Prdm1, Prdm10, Prr15l, Prr18, Prss53, Psors1c2, Ptprjos1, Pxmp2, Rab11fip4, Rassf4, Rbm11, Rec114, Reep1, Rgcc, Rhpn1, Rnf149, Rnf43, Rpgrip1, Rps18-ps6, Rps2-ps11, Rps2-ps9, Rsph10b, Rubie, Rufy4, Rundc3b, Sap30bpos, Scg5, Sec31b, Sftpb, Sh2d5, Sh3gl3, Slc22a13b, Slc27a3, Slc30a3, Slc39a8, Slc7a15, Slc8a2, Smim38, Snora31, Sox9, Sptbn4, Sptbn5, Stambp-ps1, Sult1a1, Syngr3, Tbc1d9, Tektip1, Tgif2, Tlcd2, Tm6sf2, Tmc7, Tmem108, Tmem198, Tmem202, Tmem265, Tmem63c, Tmod1, Tnfrsf13c, Tnni3, Trim63, Trim71, Ttc16, Ttll13, Tubb4a, Txk, Ube2ql1, Uchl1, Unc5a, Upk1a, Usp44, Vax2os, Vdr, Vmn1r43, Vmn1r44, Wnk4, Wnt7b, Xntrpc, Xpnpep2, Ybx2, Ypel2, Zc3h6, Zfand4, Zfp36, Zscan2 (PMID 39922521)
- Acot1, Adam8, Adamts1, Afp, Arg2, Arl5b, Aurka, C3, Cbr3, Cbs, Ccl2, Ccl5, Ccn1, Ccnl1, Cd44, Cdkn1a, Cks2, Cnih2, Csrnp1, Ctsb, Cxcl1, Cxcl10, Cxcl2, Dbi, Dusp1, Dusp2, Dusp6, Egr1, Elk3, Fos, Fosl1, Fosl2, Fxyd5, Gadd45g, Gem, Gja1, Gla, H1f2, H2bc4, Hbegf, Hk1, Hmga2, Id1, Id3, Ifi205, Il24, Jun, Junb, Klf10, Klf6, Klf9, Lif, Ly6a, Maff, Mtx1, Ndel1, Nfkbia, Nqo1, Pdk4, Phlda1, Plat, Plk1, Plod2, Prkar2b, Prkg2, Ptgs2, Pvr, Ramp2, Ramp3, Rhob, Runx2, Sgk1, Sh3bp2, Skil, Smc4, Smox, Socs3, Spp1, Spry2, Spsb1, Tmsb4x, Tnfaip6, Tnnt2, Tsc22d1, Tubb2a, Tubb6, Txnip, Vegfd (PMID 17178593)
- Adcy7, Ak8, Alcam, Armcx6, Atg10, Bambi, Bche, Casz1, Ccr10, Cd1d1, Celsr1, Cemip, Crlf1, Cyp2e1, Dbil5, Disp2, Esrp1, Sack1c, Fgl2, Fv1, Gng2, Gypc, Ifi44, Iigp1, Irf7, Kap, Lrrc61, Ltc4s, Ly96, Slc33a2, Ntm, Oas3, Pacsin1, Pcdh17, Pcdhgb6, Pip5k1b, Ptgs2os, Rimbp3, Rtp4, Shc4, Slc6a18, Strip2, Thsd7a, Zfp566 (PMID 33448797)
- Acsm2, Akap5, Arhgap6, Cd300a, Cd59a, Ces2f, Cfap45, Chn1os3, Cyp2ab1, Cyp2j5, Dhh, Dpep2, Elapor1, Entpd1, Fbxl13, Hnf4a, Hpgds, Hsd3b1, Insyn2a, Islr2, Kcnj15, Klkb1, Ldhd, Lipn, Mkln1os, Nckap5, Nmu, Obscn, Pbld1, Pepf, Scn1a, Snora5c, Them5 (PMID 31525975)
- Akr1b1, Angptl4, Saa3, Sord, Zfp521 (PMID 16805838)
- Acaca, Elovl6, Fasn, Scd1 (PMID 15066988)
- Casp1, Gsdmd, Il18, Irf2 (PMID 34212273)
- Il12b, Il1b, Il6, Tnf (PMID 21988173)
- Ccn2, Col4a1, Tgfb1 (PMID 33270355)
- Cdc42, Map3k1, Map3k4 (PMID 24659233)
- Pklr, SI, Slc2a2 (PMID 17786952)
- Hspa5, Trpm7 (PMID 30076216)
- Il17a, Il17ra (PMID 18310510)
- Mafa, Pdx1 (PMID 22558381)
- Slc2a5, Slc5a1 (PMID 12937289)
- Ccnd2 (PMID 34588186)
- Col4a4 (PMID 33631230)
- Ddit3 (PMID 28482072)
- Fn1 (PMID 14520012)
- Hmgb1 (PMID 38334676)
- Hmox1 (PMID 19489000)
- Nos2 (PMID 22425406)
- Nox1 (PMID 23731528)
- Snhg1 (PMID 36243327)
- Srebf1 (PMID 10913129)
- St18 (PMID 23236509)

Glucose results in decreased expression of mRNA:
- Abcb7, Acox2, Adhfe1, Aldh6a1, Alg12, Amot, Calr, Canx, Ddit3, Dnajb11, Dnajc3, Edem1, Ero1a, Gnai1, Herpud1, Hsp90b1, Hspa13, Hspa5, Hyou1, Ide, Igfbp4, Lipg, Magt1, Mme, Mtm1, Nbea, Nr1d2, Nrip2, Nucb2, Ogt, Orc4, Oxr1, Pak3, Pcmtd1, Pdia3, Pdia4, Pdia6, Piga, Plagl1, Prkch, Prpf40a, Sec11c, Sema3a, Slc2a6, Stag2, Strbp, Syvn1, Tlk1, Tmed3, Wwp1, Xbp1, Zfp386 (PMID 17178593)
- Acta1, Arhgdib, Ccdc116, Cfp, Cnn1, Col7a1, Cpq, Dmtn, Fam78b, Fam98c, Fbp2, Fcho1, Fgf1, G6pd2, Gask1b, Gbp8, Gpm6b, Hhat, Hunk, Ica1l, Icam5, Il24, Irag1, Lpcat1, Mak, Map3k13, Nkd2, Nrbp2, Nxpe4, Pitpnm3, Psen2, Rab40b, Slc16a5, Slc18a2, Syn1, Synpo2l, Tgfb1i1, Tmeff1, Tmem229b, Tnfsf13, Ttc21a, Wnt7b, Zfp521, Zxda (PMID 33448797)
- Ankrd61, Aox4, Atp2a1, Bmp8b, C1qtnf3, Cd160, Ces1f, Dusp13b, Ephx4, Fcer1g, Flg2, Gng8, Grin1, Gulo, H2bc18, Il23r, Kcnip2, Lyz1, Mamdc2, Mesp2, Mir1191, Mir8091, Myo7b, Npas3, Nutm1, Or1o4, Sh3bgr, Shfl, Slc4a5, Smyd1, Tnfrsf25, Tssk2, Zic2 (PMID 31525975)
- Abca1, Abcg1, Apoe, Nr1h2 (PMID 34485530)
- Alpl, Runx2 (PMID 33450223)
- Bglap, P2rx7 (PMID 31702818)
- Itga3, Itgb1 (PMID 25503068)
- Mir200a, Mir200b (PMID 23776576)
- Morc2a, Tug1 (PMID 32467232)
- Rdh1, Rdh10 (PMID 25627686)
- Akr1a1 (PMID 16805838)
- Mir17 (PMID 26660634)
- Pax3 (PMID 12739027)
- Ppargc1a (PMID 28482072)
- SMARCA4A (PMID 33270355)

Glucose results in increased expression of protein:
- Ace, Agtr1a, Agtr2, Bax, Col3a1, Tgfb1 (PMID 29266779)
- Gsk3b, Rac1, Rhoa, Rock1 (PMID 31483951)
- Hmgb1, Nlrp3, Parp1, Pink1 (PMID 38334676)
- Sod1, Sod2, Srebf1 (PMID 23090186)
- Acta2, Slc16a7 (PMID 39922521)
- Ccl2, Mdk (PMID 17607302)
- Dcx, Pafah1b1 (PMID 23776576)
- Ddit3, Hspa5 (PMID 30076216)
- Hif1a, Vegfa (PMID 21617913)
- Hmox1, Nqo1 (PMID 33270355)
- Akr1b1 (PMID 16805838)
- Becn1 (PMID 33450223)
- Cdc42 (PMID 24659233)
- Fbxo32 (PMID 30635400)
- Fn1 (PMID 14520012)
- Gcg (PMID 39695227)
- H2ax (PMID 31672611)
- Il1b (PMID 27783111)
- Il6 (PMID 39059604)
- Mki67 (PMID 40638403)
- Nos2 (PMID 22425406)
- Sqstm1 (PMID 30459625)
- Thbs2 (PMID 23723366)
- Tnf (PMID 36243327)
- Traf3 (PMID 25516495)
- Txnip (PMID 17178593)

Glucose results in decreased expression of protein:
- Actr2, Cttn, Ezr, Ptk2, Pxn, Src, Tln1, Vcl (PMID 31483951)
- Abca1, Abcg1, Apoe, Nr1h2 (PMID 34485530)
- Cpt1a, Esrra, Ppara, Ppargc1a (PMID 23090186)
- Ace2, Cebpb, Mas1 (PMID 29266779)
- Fn1, Txn1 (PMID 17178593)
- Itga3, Itgb1 (PMID 25503068)
- Ocln, Tjp1 (PMID 21617913)
- Bcl2 (PMID 31672611)
- Becn1 (PMID 30459625)
- Kcnn2 (PMID 30635400)
- Nphs1 (PMID 39922521)
- P2rx7 (PMID 31702818)
- Runx2 (PMID 33450223)
- Sirt1 (PMID 20370652)
- SMARCA4A (PMID 33270355)
- Sod2 (PMID 18483403)
- Tjp2 (PMID 27783111)

Glucose results in increased secretion of protein:
- Il18, Il1b (PMID 34212273)
- Il6, Tnf (PMID 33631230)
- Ccl2 (PMID 23329836)
- Fgf21 (PMID 28123933)
- Gcg (PMID 22479612)
- Hmgb1 (PMID 27783111)
- Il17a (PMID 18310510)
- INS (PMID 10967106)
- Ins1 (PMID 10199125)
- Ins2 (PMID 18446233)

Glucose results in increased phosphorylation of protein:
- Cdk9, Mapk1, Mapk3 (PMID 33631230)
- Eef2k, Eif4e (PMID 19765649)
- Eif2ak2, Eif2s1 (PMID 18973755)
- Mtor, Rps6kb1 (PMID 30459625)
- Foxo3 (PMID 23090186)
- Nfkbia (PMID 17065336)

Glucose results in increased methylation of gene:
- Cnn1, Dmtn, Kcnip2, Mamdc2, Map3k13, Psen2, Slc16a5, Tgfb1i1, Tmeff1, Ttc21a (PMID 33448797)

Glucose results in increased activity of protein:
- Arnt, Creb1, Usf2 (PMID 15767253)
- Casp3 (PMID 17065336)
- Casp8 (PMID 18973755)
- Mmp2 (PMID 24659233)
- Mtor (PMID 19765649)

Glucose results in decreased phosphorylation of protein:
- Gsk3b, Mtor, Rps6kb1 (PMID 33764184)
- Akt1 (PMID 33270355)
- Eef2 (PMID 19765649)
- Ulk1 (PMID 38334676)

Glucose results in decreased methylation of gene:
- Adcy7, Lrrc61, Pip5k1b (PMID 33448797)

Glucose deficiency results in increased expression of mRNA:
- Atf4, Ddit3, Fgf21 (PMID 27226639)

Glucose results in increased cleavage of protein:
- Casp1 (PMID 27783111)
- Casp12 (PMID 30076216)
- Casp3 (PMID 25516495)

Glucose affects the localization of protein:
- Dgkd (PMID 22974639)
- Nfe2l2 (PMID 33270355)
- Pdx1 (PMID 11574405)

Glucose results in decreased methylation of promoter:
- Flg2, Nmu (PMID 31525975)

Glucose results in increased methylation of promoter:
- Gulo, Kcnip2 (PMID 31525975)

Glucose results in increased expression of mRNA alternative form:
- Ins2 (PMID 22558381)
- Mlxipl (PMID 31974165)

Glucose results in increased expression of protein modified form:
- Pxn, Vcl (PMID 31483951)

Glucose results in decreased activity of protein:
- Cat (PMID 33764184)

Glucose results in increased localization of protein:
- Foxo3 (PMID 20370652)

Glucose results in increased ADP-ribosylation of protein:
- Gapdh (PMID 14523042)

Glucose analog results in decreased activity of protein:
- Lpl (PMID 9414485)

Glucose results in decreased expression of:
- Mir322 (PMID 25516495)

Glucose results in decreased expression of mRNA alternative form:
- Mir466 (PMID 23776576)

Glucose deficiency results in increased localization of protein:
- Nfe2l2 (PMID 17928392)

Glucose results in increased activity of promoter:
- Pdx1 (PMID 16489446)

Glucose results in increased susceptibility to protein:
- Pomc (PMID 19489000)

Glucose affects the expression of mRNA:
- Selenos (PMID 18498015)

Glucose deficiency results in increased activity of protein:
- Slc2a1 (PMID 19686715)

Glucose results in increased expression of:
- Slc30a3 (PMID 19492079)

Interactions in context:
- A mutant form affects the susceptibility to Glucose (PMID 36977210)
- imeglimin affects the reaction [A mutant form affects the susceptibility to Glucose] (PMID 36977210)
- [imeglimin affects the reaction [A mutant form affects the susceptibility to Glucose]] which affects the expression of GCG protein (PMID 36977210)
- [imeglimin affects the reaction [A mutant form affects the susceptibility to Glucose]] which affects the expression of GIP protein (PMID 36977210)
- [imeglimin affects the reaction [A mutant form affects the susceptibility to Glucose]] which affects the expression of INS1 protein (PMID 36977210)
- [[imeglimin co-treated with Sitagliptin Phosphate] affects the reaction [A mutant form affects the susceptibility to Glucose]] which affects the expression of GCG protein (PMID 36977210)
- [[imeglimin co-treated with Sitagliptin Phosphate] affects the reaction [A mutant form affects the susceptibility to Glucose]] which affects the expression of INS1 protein (PMID 36977210)
- [Sitagliptin Phosphate co-treated with imeglimin] affects the reaction [A mutant form affects the susceptibility to Glucose] (PMID 36977210)
- [lard co-treated with Cholesterol, Dietary co-treated with Dietary Sucrose co-treated with Fructose co-treated with Glucose] results in decreased expression of A2M mRNA (PMID 37567420)
- morroniside inhibits the reaction [Glucose results in decreased expression of ABCA1 mRNA] (PMID 34485530)
- morroniside inhibits the reaction [Glucose results in decreased expression of ABCA1 protein] (PMID 34485530)
- [lard co-treated with Cholesterol, Dietary co-treated with Dietary Sucrose co-treated with Fructose co-treated with Glucose co-treated with Herbicides] results in decreased expression of ABCA17 mRNA (PMID 37567420)
- [lard co-treated with Cholesterol, Dietary co-treated with Dietary Sucrose co-treated with Fructose co-treated with Glucose] results in increased expression of ABCA17 mRNA (PMID 37567420)
- [lard co-treated with Cholesterol, Dietary co-treated with Dietary Sucrose co-treated with Fructose co-treated with Glucose co-treated with 2,4-Dichlorophenoxyacetic Acid] results in increased expression of ABCB4 mRNA (PMID 37567420)
- Glucose inhibits the reaction [Sodium Azide inhibits the reaction [ABCC1 protein results in decreased uptake of Daunorubicin]] (PMID 10856430)
- Glucose inhibits the reaction [Sodium Azide inhibits the reaction [ABCC1 protein results in decreased uptake of Etoposide]] (PMID 10856430)
- [lard co-treated with Cholesterol, Dietary co-treated with Dietary Sucrose co-treated with Fructose co-treated with Glucose] results in increased expression of ABCD2 mRNA (PMID 37567420)
- morroniside inhibits the reaction [Glucose results in decreased expression of ABCG1 mRNA] (PMID 34485530)
- morroniside inhibits the reaction [Glucose results in decreased expression of ABCG1 protein] (PMID 34485530)
- CEBPB protein inhibits the reaction [Glucose results in increased expression of ACE protein] (PMID 29266779)
- CEBPB protein inhibits the reaction [Glucose results in decreased expression of ACE2 protein] (PMID 29266779)
- Glucose inhibits the reaction [CEBPB protein binds to ACE2 promoter] (PMID 29266779)
- Valsartan inhibits the reaction [Glucose results in decreased expression of ACE2 protein] (PMID 29266779)
- [lard co-treated with Cholesterol, Dietary co-treated with Dietary Sucrose co-treated with Fructose co-treated with Glucose co-treated with 2,4-Dichlorophenoxyacetic Acid] results in increased expression of ACOT1 mRNA (PMID 37567420)
- [lard co-treated with Cholesterol, Dietary co-treated with Dietary Sucrose co-treated with Fructose co-treated with Glucose co-treated with Glyphosate] results in increased expression of ACSBG1 mRNA (PMID 37567420)
- [lard co-treated with Cholesterol, Dietary co-treated with Dietary Sucrose co-treated with Fructose co-treated with Glucose] results in decreased expression of ACSM3 mRNA (PMID 37567420)
- fucoxanthin inhibits the reaction [Glucose results in decreased expression of ACTA1 mRNA] (PMID 33448797)
- [lard co-treated with Cholesterol, Dietary co-treated with Dietary Sucrose co-treated with Fructose co-treated with Glucose] results in increased expression of ACTA1 mRNA (PMID 37567420)
- Dichloroacetic Acid inhibits the reaction [Glucose results in increased expression of ACTA2 protein] (PMID 39922521)
- Oxamic Acid inhibits the reaction [Glucose results in increased expression of ACTA2 protein] (PMID 39922521)
- Eucalyptol inhibits the reaction [Glucose results in decreased expression of ACTR2 protein] (PMID 31483951)
- [lard co-treated with Cholesterol, Dietary co-treated with Dietary Sucrose co-treated with Fructose co-treated with Glucose co-treated with Glyphosate] results in increased expression of ADAM19 mRNA (PMID 37567420)
- [lard co-treated with Cholesterol, Dietary co-treated with Dietary Sucrose co-treated with Fructose co-treated with Glucose co-treated with Herbicides] results in increased expression of ADAM32 mRNA (PMID 37567420)
- [lard co-treated with Cholesterol, Dietary co-treated with Dietary Sucrose co-treated with Fructose co-treated with Glucose co-treated with Herbicides] results in decreased expression of ADAM7 mRNA (PMID 37567420)
- [lard co-treated with Cholesterol, Dietary co-treated with Dietary Sucrose co-treated with Fructose co-treated with Glucose] results in increased expression of ADAM8 mRNA (PMID 37567420)
- fucoxanthin inhibits the reaction [Glucose results in decreased methylation of ADCY7 gene] (PMID 33448797)
- fucoxanthin inhibits the reaction [Glucose results in increased expression of ADCY7 mRNA] (PMID 33448797)
- [lard co-treated with Cholesterol, Dietary co-treated with Dietary Sucrose co-treated with Fructose co-treated with Glucose] results in increased expression of ADGRA1 mRNA (PMID 37567420)
- [lard co-treated with Cholesterol, Dietary co-treated with Dietary Sucrose co-treated with Fructose co-treated with Glucose] results in increased expression of ADGRB1 mRNA (PMID 37567420)
- [lard co-treated with Cholesterol, Dietary co-treated with Dietary Sucrose co-treated with Fructose co-treated with Glucose] results in increased expression of ADGRE4 mRNA (PMID 37567420)
- [lard co-treated with Cholesterol, Dietary co-treated with Dietary Sucrose co-treated with Fructose co-treated with Glucose co-treated with 2,4-Dichlorophenoxyacetic Acid] results in decreased expression of ADGRF4 mRNA (PMID 37567420)
- [lard co-treated with Cholesterol, Dietary co-treated with Dietary Sucrose co-treated with Fructose co-treated with Glucose co-treated with Herbicides] results in increased expression of ADGRG4 mRNA (PMID 37567420)
- [BRL 37344 binds to and results in increased activity of ADRB2 protein] which results in increased uptake of Glucose (PMID 18552870)
- [Clenbuterol binds to and results in increased activity of ADRB2 protein] which results in decreased uptake of Glucose (PMID 18552870)
- ICI 118551 inhibits the reaction [[BRL 37344 binds to and results in increased activity of ADRB2 protein] which results in increased uptake of Glucose] (PMID 18552870)
- ICI 118551 inhibits the reaction [[Clenbuterol binds to and results in increased activity of ADRB2 protein] which results in decreased uptake of Glucose] (PMID 18552870)
- [BRL 37344 binds to and results in increased activity of ADRB3 protein] which results in decreased abundance of Glucose (PMID 20930473)
- [lard co-treated with Cholesterol, Dietary co-treated with Dietary Sucrose co-treated with Fructose co-treated with Glucose] results in increased expression of ADRB3 mRNA (PMID 37567420)
- [lard co-treated with Cholesterol, Dietary co-treated with Dietary Sucrose co-treated with Fructose co-treated with Glucose co-treated with Herbicides] results in increased expression of AGBL4 mRNA (PMID 37567420)
- AGER protein affects the reaction [Ribose promotes the reaction [Glucose results in increased phosphorylation of RELA protein]] (PMID 30101366)
- [Ribose co-treated with Glucose] results in increased expression of AGER protein (PMID 30101366)
- CEBPB protein inhibits the reaction [Glucose results in increased expression of AGTR1 protein] (PMID 29266779)
- CEBPB protein inhibits the reaction [Glucose results in increased expression of AGTR2 protein] (PMID 29266779)
- AHR protein promotes the reaction [Tetrachlorodibenzodioxin affects the susceptibility to Glucose] (PMID 19623578)
- AHR results in increased susceptibility to Glucose (PMID 21849270)
- [lard co-treated with Cholesterol, Dietary co-treated with Dietary Sucrose co-treated with Fructose co-treated with Glucose co-treated with Glyphosate] results in increased expression of AIF1 mRNA (PMID 37567420)
- [lard co-treated with Cholesterol, Dietary co-treated with Dietary Sucrose co-treated with Fructose co-treated with Glucose co-treated with Herbicides] results in increased expression of AIRN mRNA (PMID 37567420)
- fucoxanthin inhibits the reaction [Glucose results in increased expression of AK8 mRNA] (PMID 33448797)
- fidarestat inhibits the reaction [Glucose results in decreased expression of AKR1A1 mRNA] (PMID 16805838)
- [lard co-treated with Cholesterol, Dietary co-treated with Dietary Sucrose co-treated with Fructose co-treated with Glucose] results in decreased expression of AKR1C14 mRNA (PMID 37567420)
- [lard co-treated with Cholesterol, Dietary co-treated with Dietary Sucrose co-treated with Fructose co-treated with Glucose] results in decreased expression of AKR1C18 mRNA (PMID 37567420)
- [lard co-treated with Cholesterol, Dietary co-treated with Dietary Sucrose co-treated with Fructose co-treated with Glucose co-treated with Glyphosate] results in decreased expression of AKR1C6 mRNA (PMID 37567420)
- 2-(4-morpholinyl)-8-phenyl-4H-1-benzopyran-4-one inhibits the reaction [[Glucose co-treated with Calcitriol] results in increased phosphorylation of AKT1 protein] (PMID 33450223)
- 2-(4-morpholinyl)-8-phenyl-4H-1-benzopyran-4-one inhibits the reaction [SMARCA4A protein inhibits the reaction [Glucose results in decreased phosphorylation of AKT1 protein]] (PMID 33270355)
- AICA ribonucleotide inhibits the reaction [AKT1 protein mutant form results in increased susceptibility to Glucose deficiency] (PMID 15806154)
- AKT1 protein modified form inhibits the reaction [arsenite inhibits the reaction [INS1 protein results in increased uptake of Glucose]] (PMID 17520061)
- AKT1 protein modified form inhibits the reaction [monomethylarsonous acid inhibits the reaction [INS1 protein results in increased uptake of Glucose]] (PMID 17520061)
- AKT1 protein mutant form results in increased susceptibility to Glucose deficiency (PMID 15806154)
- [AKT1 protein mutant form results in increased susceptibility to Glucose deficiency] which results in increased phosphorylation of EIF4EBP1 protein (PMID 15806154)
- AKT1 protein promotes the reaction [Glucose affects the phosphorylation of and affects the activity of FOXO3 protein] (PMID 20370652)
- Bezafibrate inhibits the reaction [AKT1 protein mutant form results in increased susceptibility to Glucose deficiency] (PMID 15806154)
- Glucose affects the phosphorylation of and affects the activity of AKT1 protein (PMID 20370652)
- [Glucose co-treated with Calcitriol] results in increased phosphorylation of AKT1 protein (PMID 33450223)
- methyl pyruvate inhibits the reaction [AKT1 protein mutant form results in increased susceptibility to Glucose deficiency] (PMID 15806154)
- PRKAA2 protein affects the reaction [AICA ribonucleotide inhibits the reaction [AKT1 protein mutant form affects the susceptibility to Glucose deficiency]] (PMID 15806154)
- SMARCA4A protein inhibits the reaction [Glucose results in decreased phosphorylation of AKT1 protein] (PMID 33270355)
- AKT2 protein affects the susceptibility to Glucose (PMID 21964073)
- [Glucose deficiency co-treated with ALB protein] results in decreased expression of FABP4 mRNA (PMID 8536680)
- [Glucose deficiency co-treated with ALB protein] results in decreased expression of PCK1 mRNA (PMID 8536680)
- fucoxanthin inhibits the reaction [Glucose results in increased expression of ALCAM mRNA] (PMID 33448797)
- [lard co-treated with Cholesterol, Dietary co-treated with Dietary Sucrose co-treated with Fructose co-treated with Glucose co-treated with 2,4-Dichlorophenoxyacetic Acid] results in increased expression of ALDH1L2 mRNA (PMID 37567420)
- [lard co-treated with Cholesterol, Dietary co-treated with Dietary Sucrose co-treated with Fructose co-treated with Glucose co-treated with 2,4-Dichlorophenoxyacetic Acid] results in decreased expression of ALDH3B3 mRNA (PMID 37567420)
- [lard co-treated with Cholesterol, Dietary co-treated with Dietary Sucrose co-treated with Fructose co-treated with Glucose co-treated with Herbicides] results in increased expression of ALDOA mRNA (PMID 37567420)
- [lard co-treated with Cholesterol, Dietary co-treated with Dietary Sucrose co-treated with Fructose co-treated with Glucose] results in decreased expression of ALK mRNA (PMID 37567420)
- [lard co-treated with Cholesterol, Dietary co-treated with Dietary Sucrose co-treated with Fructose co-treated with Glucose co-treated with 2,4-Dichlorophenoxyacetic Acid] results in decreased expression of ALPK3 mRNA (PMID 37567420)
- 2-(4-morpholinyl)-8-phenyl-4H-1-benzopyran-4-one inhibits the reaction [Calcitriol inhibits the reaction [Glucose results in decreased expression of ALPL protein]] (PMID 33450223)
- Calcitriol inhibits the reaction [Glucose results in decreased expression of ALPL mRNA] (PMID 33450223)
- FOXO1 protein inhibits the reaction [Calcitriol inhibits the reaction [Glucose results in decreased expression of ALPL mRNA]] (PMID 33450223)
- Sirolimus inhibits the reaction [Calcitriol inhibits the reaction [Glucose results in decreased expression of ALPL mRNA]] (PMID 33450223)
- [lard co-treated with Cholesterol, Dietary co-treated with Dietary Sucrose co-treated with Fructose co-treated with Glucose] results in increased expression of AMER2 mRNA (PMID 37567420)
- fucoxanthin inhibits the reaction [Glucose results in decreased expression of ANKRD61 mRNA] (PMID 33448797)
- [lard co-treated with Cholesterol, Dietary co-treated with Dietary Sucrose co-treated with Fructose co-treated with Glucose] results in decreased expression of ANKS1B mRNA (PMID 37567420)
- [lard co-treated with Cholesterol, Dietary co-treated with Dietary Sucrose co-treated with Fructose co-treated with Glucose co-treated with 2,4-Dichlorophenoxyacetic Acid] results in decreased expression of AOC1 mRNA (PMID 37567420)
- [lard co-treated with Cholesterol, Dietary co-treated with Dietary Sucrose co-treated with Fructose co-treated with Glucose] results in increased expression of AOC1 mRNA (PMID 37567420)
- [lard co-treated with Cholesterol, Dietary co-treated with Dietary Sucrose co-treated with Fructose co-treated with Glucose co-treated with Herbicides] results in increased expression of APCS mRNA (PMID 37567420)
- [lard co-treated with Cholesterol, Dietary co-treated with Dietary Sucrose co-treated with Fructose co-treated with Glucose] results in increased expression of APOE mRNA (PMID 37567420)
- morroniside inhibits the reaction [Glucose results in decreased expression of APOE mRNA] (PMID 34485530)
- morroniside inhibits the reaction [Glucose results in decreased expression of APOE protein] (PMID 34485530)
- [lard co-treated with Cholesterol, Dietary co-treated with Dietary Sucrose co-treated with Fructose co-treated with Glucose] results in increased expression of APOL6 mRNA (PMID 37567420)
- [lard co-treated with Cholesterol, Dietary co-treated with Dietary Sucrose co-treated with Fructose co-treated with Glucose co-treated with 2,4-Dichlorophenoxyacetic Acid] results in increased expression of APOL7E mRNA (PMID 37567420)
- [lard co-treated with Cholesterol, Dietary co-treated with Dietary Sucrose co-treated with Fructose co-treated with Glucose] results in decreased expression of APOL7E mRNA (PMID 37567420)
- [lard co-treated with Cholesterol, Dietary co-treated with Dietary Sucrose co-treated with Fructose co-treated with Glucose co-treated with Glyphosate] results in increased expression of APOL9A mRNA (PMID 37567420)
- [lard co-treated with Cholesterol, Dietary co-treated with Dietary Sucrose co-treated with Fructose co-treated with Glucose co-treated with Glyphosate] results in increased expression of APOL9B mRNA (PMID 37567420)
- [lard co-treated with Cholesterol, Dietary co-treated with Dietary Sucrose co-treated with Fructose co-treated with Glucose] results in increased expression of APOL9B mRNA (PMID 37567420)
- [lard co-treated with Cholesterol, Dietary co-treated with Dietary Sucrose co-treated with Fructose co-treated with Glucose co-treated with Glyphosate] results in increased expression of APOO-PS mRNA (PMID 37567420)
- [APP protein mutant form co-treated with PSEN1 protein mutant form co-treated with PF-06840003] results in decreased abundance of Glucose (PMID 39172838)
- [APP protein mutant form co-treated with PSEN1 protein mutant form] results in increased abundance of Glucose (PMID 39172838)
- IDO1 protein affects the reaction [[APP protein mutant form co-treated with PSEN1 protein mutant form] results in increased abundance of Glucose] (PMID 39172838)
- [lard co-treated with Cholesterol, Dietary co-treated with Dietary Sucrose co-treated with Fructose co-treated with Glucose co-treated with Herbicides] results in decreased expression of AQP5 mRNA (PMID 37567420)
- [lard co-treated with Cholesterol, Dietary co-treated with Dietary Sucrose co-treated with Fructose co-treated with Glucose] results in increased expression of AQP5 mRNA (PMID 37567420)
- [lard co-treated with Cholesterol, Dietary co-treated with Dietary Sucrose co-treated with Fructose co-treated with Glucose co-treated with Herbicides] results in increased expression of AQP8 mRNA (PMID 37567420)
- [2,4-Dichlorophenoxyacetic Acid co-treated with Glyphosate co-treated with lard co-treated with Cholesterol co-treated with Glucose co-treated with Sucrose co-treated with Fructose] results in decreased expression of AR protein (PMID 37615203)
- [lard co-treated with Cholesterol, Dietary co-treated with Dietary Sucrose co-treated with Fructose co-treated with Glucose co-treated with Herbicides] results in increased expression of AREG mRNA (PMID 37567420)
- [lard co-treated with Cholesterol, Dietary co-treated with Dietary Sucrose co-treated with Fructose co-treated with Glucose co-treated with Herbicides] results in increased expression of ARHGAP20OS mRNA (PMID 37567420)
- [lard co-treated with Cholesterol, Dietary co-treated with Dietary Sucrose co-treated with Fructose co-treated with Glucose co-treated with 2,4-Dichlorophenoxyacetic Acid] results in decreased expression of ARHGAP33OS mRNA (PMID 37567420)
- [lard co-treated with Cholesterol, Dietary co-treated with Dietary Sucrose co-treated with Fructose co-treated with Glucose] results in increased expression of ARHGAP33OS mRNA (PMID 37567420)
- fucoxanthin inhibits the reaction [Glucose results in decreased expression of ARHGDIB mRNA] (PMID 33448797)
- [lard co-treated with Cholesterol, Dietary co-treated with Dietary Sucrose co-treated with Fructose co-treated with Glucose co-treated with Herbicides] results in increased expression of ARL4AOS mRNA (PMID 37567420)
- [lard co-treated with Cholesterol, Dietary co-treated with Dietary Sucrose co-treated with Fructose co-treated with Glucose co-treated with Glyphosate] results in increased expression of ARL5C mRNA (PMID 37567420)
- fucoxanthin inhibits the reaction [Glucose results in increased expression of ARMCX6 mRNA] (PMID 33448797)
- [Glucose co-treated with Oxygen deficiency] inhibits the reaction [ARNT protein binds to HIF1A protein] (PMID 18227068)
- [lard co-treated with Cholesterol, Dietary co-treated with Dietary Sucrose co-treated with Fructose co-treated with Glucose co-treated with Glyphosate] results in decreased expression of ARSJ mRNA (PMID 37567420)
